L-leucine biosynthesis in Staphylococcus haemolyticus (strain JCSC1435)

Class: Amino-acid biosynthesis

Sub-pathway: L-leucine from 3-methyl-2-oxobutanoate
Step 1 of 4: 2-isopropylmalate synthase, gene leuA (SH0976), UniProt Q4L7U0, EC 2.3.3.13
  3-methyl-2-oxobutanoate + acetyl-CoA + H2O = (2S)-2-isopropylmalate + CoA + H(+) [RHEA:21524]
  Cofactors: Mn(2+)
  Location: Cytoplasm
  Evidence for the pathway: by sequence model
Step 2 of 4: 3-isopropylmalate dehydratase large subunit, gene leuC (SH0974), UniProt Q4L7U2, EC 4.2.1.33
  (2R,3S)-3-isopropylmalate = (2S)-2-isopropylmalate [RHEA:32287]
  Cofactors: [4Fe-4S] cluster
  Function: Catalyzes the isomerization between 2-isopropylmalate and 3-isopropylmalate, via the formation of 2-isopropylmaleate.
  Evidence for the pathway: by sequence model
Step 2 of 4: 3-isopropylmalate dehydratase small subunit, gene leuD (SH0973), UniProt Q4L7U3, EC 4.2.1.33
  (2R,3S)-3-isopropylmalate = (2S)-2-isopropylmalate [RHEA:32287]
  Function: Catalyzes the isomerization between 2-isopropylmalate and 3-isopropylmalate, via the formation of 2-isopropylmaleate.
  Evidence for the pathway: by sequence model
Step 3 of 4: 3-isopropylmalate dehydrogenase, gene leuB (SH0975), UniProt Q4L7U1, EC 1.1.1.85
  (2R,3S)-3-isopropylmalate + NAD(+) = 4-methyl-2-oxopentanoate + CO2 + NADH [RHEA:32271]
  Cofactors: Mg(2+), Mn(2+)
  Location: Cytoplasm
  Evidence for the pathway: by sequence model
